Thiamine phosphate (cpd00793) in ModelSEED biochemistry

formula C12H16N4O4PS, charge -1, mass 344.0; SMILES Cc1ncc(C[n+]2csc(CCOP(=O)([O-])[O-])c2C)c(N)n1; InChIKey HZSAJDVWZRBGIF-UHFFFAOYSA-M

Synonyms: 2-{3-[(4-amino-2-methylpyrimidin-5-yl)methyl]-4-methyl-1,3-thiazol-3-ium-5-yl}ethyl phosphate; TMP; ThP; Thiamin monophosphate; Thiamin phosphate; Thiamine monophosphate; Thiaminmonophosphate; thiamin monophosphate

KEGG C01081; MetaCyc THIAMINE-P; ChEBI 37575; BiGG thmmp

Formed in:
- H2O + TPP <=> Phosphate + 2 H+ + Thiamine phosphate (rxn00436, EC 3.6.1.15)
- H+ + 4-Methyl-5--2-phosphoethyl-thiazole + 4-Amino-2-methyl-5-diphosphomethylpyrimidine <=> PPi + Thiamine phosphate (rxn02305, EC 2.5.1.3)
- H+ [outside] + Thiamine phosphate [outside] <=> H+ [inside] + Thiamine phosphate [inside] (rxn05722)
- 2 H+ + 4-Amino-2-methyl-5-diphosphomethylpyrimidine + 2-(2-Carboxy-4-methylthiazol-5-yl)ethyl phosphate => CO2 + PPi + Thiamine phosphate (rxn23042, EC 2.5.1.3)
- 2 H+ + 4-Amino-2-methyl-5-diphosphomethylpyrimidine + 2-[(2R,5Z)-2-Carboxy-4-methylthiazol-5(2H)-ylidene]ethyl phosphate => CO2 + PPi + Thiamine phosphate (rxn23043, EC 2.5.1.3)
- Thiamine phosphate [inside] <=> Thiamine phosphate [outside] (rxn31927)
- H+ + 4-Methyl-5--2-phosphoethyl-thiazole + 4-amino-5-hydroxymethyl-2-methylpyrimidine-pyrophosphate <=> PPi + Thiamine phosphate (rxn32181, EC 2.5.1.3)
Consumed in:
- ATP + H+ + Thiamine phosphate => ADP + TPP (rxn00438, EC 2.7.4.16)
- ADP + H+ + Thiamine phosphate => ATP + Thiamin (rxn01538, EC 2.7.1.89)
- H2O + Thiamine phosphate => Phosphate + Thiamin (rxn01539, EC 3.1.3.-, 3.1.3.100)
- ADP + Thiamine phosphate => ATP + Thymidine (rxn31089)
- Dihydrofolate + Thiamine phosphate => 5-10-Methylenetetrahydrofolate + dUMP (rxn31090)